Ortholog: glucose/arabinose transport system substrate-binding protein
KEGG ortholog K10196
Symbol: glcS, araS

## Pathways
* ABC transporters (map02010)

## Functional classification
* KEGG Orthology (KO) > Brite Hierarchies > Protein families: signaling and cellular processes > Transporters
* Transporters > ABC transporters, prokaryotic type > Saccharide, polyol, and lipid transporters > Glucose/arabinose transporter

## Cross-references
* COG: COG1653
* TC: 3.A.1.1.13 3.A.1.1.14

## References
* Schneider E. ABC transporters catalyzing carbohydrate uptake. Res Microbiol 152:303-10 (2001) doi:10.1016/S0923-2508(01)01201-3
* Elferink MG et al. Sugar transport in Sulfolobus solfataricus is mediated by two families of binding protein-dependent ABC transporters. Mol Microbiol 39:1494-503 (2001) doi:10.1046/j.1365-2958.2001.02336.x
* Snijders AP et al. Reconstruction of central carbon metabolism in Sulfolobus solfataricus using a two-dimensional gel electrophoresis map, stable isotope labelling and DNA microarray analysis. Proteomics 6:1518-29 (2006) doi:10.1002/pmic.200402070
